# CEP85L
Organism: Homo sapiens
Identifier: Q5SZL2
Protein name: Centrosomal protein of 85 kDa-like

Regulation collected from pathway and interaction resources:
- FOXP3 (Forkhead box protein P3) regulates transcription of CEP85L [HTRIdb; PMID 20554955]

Intercellular roles and location: intracellular